Organism: Homo sapiens
Location: Endoplasmic reticulum membrane; Multi-pass membrane protein
General function: Involved in transmembrane transport
Specific function: Isoform 2: voltage-driven, multispecific, organic anion transporter able to transport para-aminohippurate (PAH), estrone sulfate, estradiol-17-beta-glucuronide, bumetanide, and ochratoxin A. Isoform 2 functions as urate efflux transporter on the apical side of renal proximal tubule and is likely to act as an exit path for organic anionic drugs as well as urate in vivo. May be involved in actively transporting phosphate into cells via Na(+) cotransport.
Domains: MFS_1 (PF07690)

Associated metabolites:
Sodium

Gene Ontology:
Biological process: urate transport; urate metabolic process; glucose-6-phosphate transport
Cellular component: integral to plasma membrane; endoplasmic reticulum membrane; perinuclear region of cytoplasm; apical plasma membrane; brush border membrane
Molecular function: efflux transmembrane transporter activity; sodium:phosphate symporter activity; organic anion transmembrane transporter activity; toxin transporter activity; urate transmembrane transporter activity; voltage-gated anion channel activity; drug transmembrane transporter activity
Process: establishment of localization; transport; transmembrane transport

References:
PMID 14574404, PMID 15489334, PMID 9149941, PMID 15505377

Protein: Sodium-dependent phosphate transport protein 4 (gene SLC17A3, UniProt O00476, HMDBP02965, locus 6p21.3); also called Na(+)/PI cotransporter 4, Sodium/phosphate cotransporter 4, Solute carrier family 17 member 3